RHEA:12412: 3-phosphoglycerate phosphatase

Enzyme classification: EC 3.1.3.38, 3-phosphoglycerate phosphatase
Equation: (2R)-3-phosphoglycerate + H2O = (R)-glycerate + phosphate
Left side:
- (2R)-3-phosphoglycerate [3-phosphonato-D-glycerate(3−)]: CHEBI:58272; formula C3H4O7P, charge -3; SMILES O=C([O-])[C@H](O)COP(=O)([O-])[O-]
- H2O [water]: CHEBI:15377; formula H2O, charge 0; SMILES O
Right side:
- (R)-glycerate [D-glycerate]: CHEBI:16659; formula C3H5O4, charge -1; SMILES O=C([O-])[C@H](O)CO
- phosphate [hydrogenphosphate]: CHEBI:43474; formula HO4P, charge -2; SMILES O=P([O-])([O-])O
Reaction SMILES (left to right): O=C([O-])[C@H](O)COP(=O)([O-])[O-].[H]O[H]>>O=C([O-])[C@H](O)CO.O=P([O-])([O-])O
Status: approved, chemically balanced.
Gene Ontology function: GO:0047572 3-phosphoglycerate phosphatase activity
Cross-references: MetaCyc 3-PHOSPHOGLYCERATE-PHOSPHATASE-RXN; KEGG R01511

Literature: PMID:10970181
